MNXR176932: RXN-7001.c

Reaction: arsenate (MNXM1137656) + Purine-Ribonucleosides (MNXM730852) = ribose-1-arsenate (MNXM727860) + a purine nucleobase (MNXM79744)
Not balanced or not checked.
Compounds:
- arsenate (MNXM1137656; chebi:48597), HAsO4, charge -2, SMILES [H]O[As](=O)([O-])[O-]
- Purine-Ribonucleosides (MNXM730852; seedM:cpd27998), C5H9O4*, charge 0, SMILES [*][C@@H]1O[C@H](CO)[C@@H](O)[C@H]1O
- ribose-1-arsenate (MNXM727860; metacycM:RIBOSE-1-ARSENATE), C5H9AsO8, charge -2, SMILES O=[As]([O-])([O-])O[C@H]1O[C@H](CO)[C@@H](O)[C@H]1O
- a purine nucleobase (MNXM79744; chebi:26386), C5H3N4*2, charge 0, SMILES [*]C1=NC2=C(N=CN2)C(=[*])N1
EC numbers: 2.4.2.1 (purine-nucleoside phosphorylase)

The same reaction in each source database:
- ModelSEED rxn24218 (RXN-7001.c): Arsenate + Purine-Ribonucleosides = Purine-Bases + ribose-1-arsenate
